Target: CHEBI:166824+CHEBI:53000+HLA-DPA1+HLA-DQB1
Organism: Homo sapiens
Identifier: complex of CHEBI:166824_CHEBI:53000_P01920_P20036

Regulation collected from pathway and interaction resources:
1. LAG3 (Lymphocyte activation gene 3 protein) inhibits CHEBI:166824+CHEBI:53000+HLA-DPA1+HLA-DQB1 [SIGNOR; PMID 35413245]